Organism: Nitrosospira multiformis (strain ATCC 25196 / NCIMB 11849 / C 71)

Sub-pathway: O-succinyl-L-homoserine from L-homoserine
Step 1 of 1: Homoserine O-succinyltransferase, gene metXS (Nmul_A0221), UniProt Q2YCJ2, EC 2.3.1.46
  L-homoserine + succinyl-CoA = O-succinyl-L-homoserine + CoA [RHEA:22008]
  Location: Cytoplasm
  Function: Transfers a succinyl group from succinyl-CoA to L-homoserine, forming succinyl-L-homoserine.
  Evidence for the pathway: by sequence model

Pathway: L-methionine biosynthesis via de novo pathway (amino-acid biosynthesis) in Nitrosospira multiformis (strain ATCC 25196 / NCIMB 11849 / C 71).
